Hyaluronic Acid
Mus musculus, Comparative Toxicogenomics Database, MeSH D006820

Hyaluronic Acid metabolite results in increased expression of mRNA:
- Cd44, Il1b, Mmp13, Nos2, Tlr2, Tlr4, Tnf (PMID 23692848)

Hyaluronic Acid metabolite results in increased expression of protein:
- Cd44, Il1b, Mmp13, Nos2, Tlr2, Tlr4, Tnf (PMID 23692848)

Hyaluronic Acid analog results in increased secretion of protein:
- Ccl5, Il12b (PMID 9278343)

Hyaluronic Acid analog results in increased phosphorylation of protein:
- Mapk1, Mapk3 (PMID 20159036)

Hyaluronic Acid affects the activity of protein:
- Mmp2, Mmp9 (PMID 15597151)

Hyaluronic Acid analog results in increased expression of protein:
- Snai2, Vim (PMID 20159036)

Hyaluronic Acid analog results in increased activity of protein:
- Fgf23 (PMID 16081635)

Hyaluronic Acid affects the expression of mRNA:
- Nos2 (PMID 15597151)

Hyaluronic Acid analog results in increased expression of mRNA:
- Snai2 (PMID 20159036)

Interactions in context:
- [Hyaluronic Acid co-treated with Resveratrol] results in increased expression of ACAN mRNA (PMID 23595953)
- CAT protein inhibits the reaction [[Ascorbic Acid co-treated with ferrous sulfate] results in increased degradation of Hyaluronic Acid] (PMID 23692848)
- Hyaluronic Acid analog affects the localization of [MAP3K1 protein binds to CD44 protein] (PMID 20159036)
- Hyaluronic Acid analog promotes the reaction [MAP3K1 protein binds to CD44 protein] (PMID 20159036)
- Mn(III) 5,10,15,20-tetrakis(N-methylpyridinium-2-yl)porphyrin inhibits the reaction [Hyaluronic Acid metabolite results in increased expression of CD44 mRNA] (PMID 23692848)
- Mn(III) 5,10,15,20-tetrakis(N-methylpyridinium-2-yl)porphyrin inhibits the reaction [Hyaluronic Acid metabolite results in increased expression of CD44 protein] (PMID 23692848)
- Tetradecanoylphorbol Acetate promotes the reaction [CD44 protein binds to Hyaluronic Acid] (PMID 9929743)
- Verapamil inhibits the reaction [Tetradecanoylphorbol Acetate promotes the reaction [CD44 protein binds to Hyaluronic Acid]] (PMID 9929743)
- [Hyaluronic Acid co-treated with Resveratrol] results in increased expression of COL2A1 mRNA (PMID 23595953)
- HAS2 protein affects the abundance of Hyaluronic Acid (PMID 31285260)
- HAS3 protein affects the reaction [Carbon Tetrachloride results in increased abundance of Hyaluronic Acid] (PMID 27042213)
- [HAS3 protein affects the susceptibility to Carbon Tetrachloride] which affects the abundance of Hyaluronic Acid (PMID 27042213)
- [Hyaluronic Acid co-treated with Resveratrol] results in decreased expression of IL1B mRNA (PMID 23595953)
- Hyaluronic Acid analog results in increased phosphorylation of and results in increased activity of MAP3K1 protein (PMID 20159036)
- MAP3K3 protein promotes the reaction [TGFB2 protein results in increased abundance of Hyaluronic Acid] (PMID 20633555)
- MAPK1 protein promotes the reaction [TGFB2 protein results in increased abundance of Hyaluronic Acid] (PMID 20633555)
- U 0126 inhibits the reaction [Hyaluronic Acid analog results in increased phosphorylation of MAPK1 protein] (PMID 20159036)
- MAPK3 protein promotes the reaction [TGFB2 protein results in increased abundance of Hyaluronic Acid] (PMID 20633555)
- U 0126 inhibits the reaction [Hyaluronic Acid analog results in increased phosphorylation of MAPK3 protein] (PMID 20159036)
- MAPK7 protein promotes the reaction [TGFB2 protein results in increased abundance of Hyaluronic Acid] (PMID 20633555)
- [Hyaluronic Acid co-treated with Resveratrol] results in decreased expression of MMP1 mRNA (PMID 23595953)
- [Hyaluronic Acid co-treated with Resveratrol] results in decreased expression of MMP13 mRNA (PMID 23595953)
- [Hyaluronic Acid co-treated with Resveratrol] results in decreased expression of MMP3 mRNA (PMID 23595953)
- Hyaluronic Acid metabolite results in increased activity of [NFKB1 protein binds to RELA protein] (PMID 23692848)
- SOD3 protein binds to Hyaluronic Acid (PMID 18165226)
- SOD3 protein inhibits the reaction [[Copper co-treated with Hydrogen Peroxide] results in increased degradation of Hyaluronic Acid] (PMID 18165226)
- [Hyaluronic Acid co-treated with Resveratrol] results in increased expression of SOX9 mRNA (PMID 23595953)
- TGFB2 protein results in increased abundance of Hyaluronic Acid (PMID 20633555)
- Mn(III) 5,10,15,20-tetrakis(N-methylpyridinium-2-yl)porphyrin inhibits the reaction [Hyaluronic Acid metabolite results in increased expression of TLR2 mRNA] (PMID 23692848)
- Mn(III) 5,10,15,20-tetrakis(N-methylpyridinium-2-yl)porphyrin inhibits the reaction [Hyaluronic Acid metabolite results in increased expression of TLR2 protein] (PMID 23692848)
- Mn(III) 5,10,15,20-tetrakis(N-methylpyridinium-2-yl)porphyrin inhibits the reaction [Hyaluronic Acid metabolite results in increased expression of TLR4 mRNA] (PMID 23692848)
- Mn(III) 5,10,15,20-tetrakis(N-methylpyridinium-2-yl)porphyrin inhibits the reaction [Hyaluronic Acid metabolite results in increased expression of TLR4 protein] (PMID 23692848)
- TNF mRNA results in increased abundance of Hyaluronic Acid (PMID 25106431)

Effects on cell and tissue processes:
- [Carbon Tetrachloride affects glycosaminoglycan metabolic process] which results in increased abundance of Hyaluronic Acid, in Serum (PMID 27477297)
- NFE2L2 protein promotes the reaction [tetramethylpyrazine inhibits the reaction [[Carbon Tetrachloride affects glycosaminoglycan metabolic process] which results in increased abundance of Hyaluronic Acid]], in Serum (PMID 27477297)
- tetramethylpyrazine inhibits the reaction [[Carbon Tetrachloride affects glycosaminoglycan metabolic process] which results in increased abundance of Hyaluronic Acid], in Serum (PMID 27477297)
- ATG5 protein inhibits the reaction [curcumol inhibits the reaction [[Carbon Tetrachloride affects hyaluronan metabolic process] which results in increased abundance of Hyaluronic Acid]], in Serum (PMID 33549628)
- ATG5 protein promotes the reaction [[Carbon Tetrachloride affects hyaluronan metabolic process] which results in increased abundance of Hyaluronic Acid], in Serum (PMID 33549628)
- [Carbon Tetrachloride affects hyaluronan metabolic process] which results in increased abundance of Hyaluronic Acid, in Serum (PMID 33549628)
- curcumol inhibits the reaction [[Carbon Tetrachloride affects hyaluronan metabolic process] which results in increased abundance of Hyaluronic Acid], in Serum (PMID 33549628)
- KLF5 protein inhibits the reaction [curcumol inhibits the reaction [[Carbon Tetrachloride affects hyaluronan metabolic process] which results in increased abundance of Hyaluronic Acid]], in Serum (PMID 33549628)
- KLF5 protein promotes the reaction [[Carbon Tetrachloride affects hyaluronan metabolic process] which results in increased abundance of Hyaluronic Acid], in Serum (PMID 33549628)
- [Hyaluronic Acid co-treated with Resveratrol] inhibits the reaction [Lipopolysaccharides affects inflammatory response], in Chondrocytes, Cells, Cultured (PMID 23595953)
- [Carbon Tetrachloride affects mucopolysaccharide metabolic process] which results in increased abundance of Hyaluronic Acid, in Serum (PMID 32344006)
- curcumol inhibits the reaction [[Carbon Tetrachloride affects mucopolysaccharide metabolic process] which results in increased abundance of Hyaluronic Acid], in Serum (PMID 32344006)
- [sulfuretin co-treated with Hyaluronic Acid] results in increased oligodendrocyte development, in Oligodendrocyte Precursor Cells, Cells, Cultured (PMID 39454959)
- [[Ascorbic Acid co-treated with ferrous sulfate] results in increased degradation of Hyaluronic Acid] which results in increased positive regulation of inflammatory response, in Chondrocytes, Cells, Cultured (PMID 23692848)
- CAT protein inhibits the reaction [[[Ascorbic Acid co-treated with ferrous sulfate] results in increased degradation of Hyaluronic Acid] which results in increased positive regulation of inflammatory response], in Chondrocytes, Cells, Cultured (PMID 23692848)
- Mn(III) 5,10,15,20-tetrakis(N-methylpyridinium-2-yl)porphyrin inhibits the reaction [[[Ascorbic Acid co-treated with ferrous sulfate] results in increased degradation of Hyaluronic Acid] which results in increased positive regulation of inflammatory response], in Chondrocytes, Cells, Cultured (PMID 23692848)
- Hyaluronic Acid metabolite results in increased positive regulation of NF-kappaB transcription factor activity, in Chondrocytes, Cells, Cultured (PMID 23692848)
